Ortholog: B-lymphocyte antigen CD20
KEGG ortholog K06466
Symbol: MS4A1, CD20

## Pathways
Hematopoietic cell lineage (map04640)

## Diseases
Common variable immunodeficiency (H00088)

## Functional classification
KEGG Orthology (KO) > Brite Hierarchies > Protein families: signaling and cellular processes > Transporters
KEGG Orthology (KO) > Brite Hierarchies > Protein families: signaling and cellular processes > CD molecules
Transporters > Other transporters > Pores ion channels
CD molecules > Proteins

## Genes in model organisms
Homo sapiens (human): MS4A1
Mus musculus (house mouse): Ms4a1
Rattus norvegicus (rat): Ms4a1

## Cross-references
TC: 1.A.37.1

## References
Stamenkovic I and Seed B. Analysis of two cDNA clones encoding the B lymphocyte antigen CD20 (B1, Bp35), a type III integral membrane protein. J Exp Med 167:1975-80 (1988) PMID:3260267
Kuijpers TW et al. CD20 deficiency in humans results in impaired T cell-independent antibody responses. J Clin Invest 120:214-22 (2010) doi:10.1172/JCI40231
